1,4,5-trihydroxy-5-hydroxymethyl-cyclohex-1-en-3-one (cpd32030) in ModelSEED biochemistry

formula C7H9O6, charge -1, mass 190.152; SMILES O=C1C[C@@](O)(CO)[C@@H](O)C([O-])=C1O; InChIKey LPGZCSYNTZEOIL-NKWVEPMBSA-M

Synonyms: desmethyl gadusol

MetaCyc CPD-18785

Formed in:
- NAD + 2-epi-5-epi-valiolone <=> NADH + 2 H+ + 1,4,5-trihydroxy-5-hydroxymethyl-cyclohex-1-en-3-one (rxn41487, EC 1.1.1.M23)
Consumed in:
- S-Adenosyl-L-methionine + 1,4,5-trihydroxy-5-hydroxymethyl-cyclohex-1-en-3-one <=> S-Adenosyl-homocysteine + H+ + (4R,5R)-3,4,5-trihydroxy-5-(hydroxymethyl)-2-methoxycyclohex-2-en-1-one (rxn45663, EC 2.1.1.M22)